Ortholog: type I restriction enzyme M protein
KEGG ortholog K03427
Symbol: hsdM
EC: 2.1.1.72

Functional classification:
KEGG Orthology (KO) > Brite Hierarchies > Protein families: signaling and cellular processes > Prokaryotic defense system
Enzymes > 2. Transferases > 2.1  Transferring one-carbon groups > 2.1.1  Methyltransferases > 2.1.1.72  site-specific DNA-methyltransferase (adenine-specific)
Prokaryotic defense system > Restriction and modification system (R-M system) > Type I R-M system

Genes in model organisms:
Escherichia coli K-12 MG1655: hsdM
Mycobacterium tuberculosis H37Rv: hsdM
Pseudomonas aeruginosa PAO1: PA2735

Cross-references:
COG: COG0286
GO: 0009007

References:
Murray NE. Type I restriction systems: sophisticated molecular machines (a legacy of Bertani and Weigle). Microbiol Mol Biol Rev 64:412-34 (2000) doi:10.1128/MMBR.64.2.412-434.2000
